EC 3.4.17.23: angiotensin-converting enzyme 2 (BRENDA) (part 4 of 10)
Reaction: angiotensin II + H2O = angiotensin-(1-7) + L-phenylalanine

Inhibitors (-) (continued):
- beta-sitosterol (inhibition of the ACE2 enzyme); Homo sapiens [Ahmad 2021]
- bis-demethoxy curcumin (inhibitor of SARS-CoV-2-(receptor binding domain):ACE2 complex); Homo sapiens [Ahmad 2021]
- cepharanthine (potential inhibitor of the SARS-CoV-2-S protein:ACE2 complex); Homo sapiens [Ahmad 2021]
- chebulagic acid (inhibitor of SARS-CoV-2-(receptor binding domain):ACE2 complex); Homo sapiens [Ahmad 2021]
- chrysin (shows a strong affinity for the active site of ACE2, ACE2-inhibitor complexes display structural stability with suitable binding energies. The interaction of chrysin with Phe40, Asp350, and Gly352 on ACE2 can interfere with the binding of SARS-CoV-2); Homo sapiens [Shahbazi 2022]
- Cl- (ACE2 activity is regulated by chloride ions. The presence of chloride increases the hydrolysis of angiotensin I by ACE2, but inhibits cleavage of the vasoconstrictor angiotensin II); Homo sapiens [Rushworth 2008]
- Cl- (inhibition is substrate dependent, inhibitory with substrate angiotensin II); Homo sapiens [Guy 2003]
- crisimaritin (inhibition of the ACE2 enzyme); Homo sapiens [Ahmad 2021]
- Cu2+ (69% inhibition at 0.01 mM); Homo sapiens [Lew 2008]
- cucurbitacin B (inhibition of the ACE2 enzyme); Homo sapiens [Ahmad 2021]
- curcumin (inhibition of the ACE2 enzyme); Homo sapiens [Ahmad 2021]
- cyclohexyl-benzylsuccinic acid; Homo sapiens [Dales 2002]
- cynaropicrin (inhibition of the ACE2 enzyme); Homo sapiens [Ahmad 2021]
- darunavir (inhibitor of SARS-CoV-2-(receptor binding domain):ACE2 complex); Homo sapiens [Ahmad 2021]
- denopamine (inhibitor of SARS-CoV-2-(receptor binding domain):ACE2 complex); Homo sapiens [Ahmad 2021]
- dicyclohexyl-benzylsuccinic acid; Homo sapiens [Dales 2002]
- dithymoquinone (inhibitor of SARS-CoV-2-(receptor binding domain):ACE2 complex); Homo sapiens [Ahmad 2021]
- DRVYIYbetaPF (angiotensin II chimera prepared by combining key elements of ACE2 binding and proteolytic stability, 90% inhibition at 10 microM and complete resistance to cleavage over 5 h); Homo sapiens [Clayton 2015]
- DRVYIYPF (angiotensin II chimera prepared by combining key elements of ACE2 binding and proteolytic stability, 96% inhibition at 10 microM and 18% cleavage over 5h); Homo sapiens [Clayton 2015]
- DX600; Homo sapiens, Mus musculus, Rattus norvegicus [Lambert 2008a, Keidar 2007, Han 2010, Liu 2014, Sriramula 2017]
- DX600 (0.01 mM, 99% inhibition); Mus musculus [Elased 2008]
- DX600 (IC50: 10 nM); Homo sapiens [Warner 2004]
- DX600 (a decrease in thrombus ACE2 activity is associated with increased thrombus formation in nude mice); Mus musculus [Fraga-Silva 2010]
- DX600 (a decrease in thrombus ACE2 activity is associated with increased thrombus formation in spontaneously hypertensive rats); Rattus norvegicus [Fraga-Silva 2010]
- DX600 (competitive inhibitor, 0.1 mM); Homo sapiens, Mus musculus, Rattus norvegicus [Li 2008]
- EDTA (complete inhibition at 10 mM); Mus musculus [Elased 2008]
- EDTA (no inhibition by benzylsuccinate, no inhibition by lisinopril, no inhibition by captopril, no inhibition by enalaprilat); Homo sapiens [Tipnis 2000]
- ergoloid (potential inhibitor of the SARS-CoV-2-S protein:ACE2 complex); Homo sapiens [Ahmad 2021]
- eriodictyol (potential inhibitor of the SARS-CoV-2-S protein:ACE2 complex); Homo sapiens [Ahmad 2021]
- favipiravir (potential inhibitor of the SARS-CoV-2-S protein:ACE2 complex); Homo sapiens [Ahmad 2021]
- hesperidin (inhibition of the ACE2 enzyme; inhibitor of SARS-CoV-2-(receptor binding domain):ACE2 complex); Homo sapiens [Ahmad 2021]
- hispudulin (inhibition of the ACE2 enzyme); Homo sapiens [Ahmad 2021]
- hydroxychloroquine (potential inhibitor of the SARS-CoV-2-S protein:ACE2 complex); Homo sapiens [Ahmad 2021]
- hypericin (potential inhibitor of the SARS-CoV-2-S protein:ACE2 complex); Homo sapiens [Ahmad 2021]
- Ile-Pro-Pro (inhibits EC 3.4.15.1 at one-thousandth of the concentration needed to inhibit ACE2); Sus scrofa [Luhtala 2009]
- isoniazid pyruvate (potential inhibitor of the SARS-CoV-2-S protein:ACE2 complex); Homo sapiens [Ahmad 2021]
- isothymol (inhibition of the ACE2 enzyme); Homo sapiens [Ahmad 2021]
- ivermectin (inhibition of the ACE2 enzyme; potential inhibitor of the SARS-CoV-2-S protein:ACE2 complex); Homo sapiens [Ahmad 2021]
- Leu-Pro-Pro (inhibits EC 3.4.15.1 at one-thousandth of the concentration needed to inhibit ACE2); Sus scrofa [Luhtala 2009]
- luteolin (shows a strong affinity for the active site of ACE2, ACE2-inhibitor complexes display structural stability with suitable binding energies); Homo sapiens [Shahbazi 2022]
- menthol (potential inhibitor of the SARS-CoV-2-S protein:ACE2 complex); Homo sapiens [Ahmad 2021]
- methylene blue (binding energy -4.89 kcal/mol, KD value 0.621mM); Homo sapiens [Pei 2022]
- MLN 4760 (IC50: 3 nM); Homo sapiens, Mus musculus [Elased 2006]
- MLN-4760; Mus musculus, Rattus norvegicus [Ye 2006, Herath 2007, Trask 2010]
- MLN-4760 (0.0001 mM); Homo sapiens [Lew 2008]
- MLN-4760 (0.001 mM); Rattus norvegicus [Trask 2007]
- MLN-4760 (0.01 mM); Homo sapiens [Guy 2008]
- MLN-4760 (ACE2-specific inhibitor. Inhibition of wild-type ACE2 was sensitive to chloride concentration); Homo sapiens [Rushworth 2008]
- MLN-4760 (i.e. ((S,S)-2-[1-carboxy-2-[3-(3,5-dichlorobenzyl)-3H-imidazol4-yl]-ethylamino]-4-methylpentanoic acid)); Homo sapiens [Towler 2004]
- MLN-4760 (i.e. (SS) 2-[(1)-carboxy-2-[3-(3,5-dichlorobenzyl)-3H-imidazol-4-yl]ethylamino]-4-methyl-pentanoic acid, IC50: 0.44 nM); Homo sapiens [Warner 2004]
- MLN-4760 (inhibitor of SARS-CoV-2-(receptor binding domain):ACE2 complex); Homo sapiens [Ahmad 2021]
- MLN-4760 (specific inhibitor, 1 mM); Rattus norvegicus [Joyner 2007]
- MLN-4760 (total inhibition at 0.01 mM); Mus musculus [Garabelli 2008]
- MLN4760; Homo sapiens [Warner 2005]
- N-[(1S)-1-carboxy-3-methylbutyl]-3-(3,5-dichlorobenzyl)-L-histidine (enzyme-specific inhibitor); Homo sapiens [Zisman 2003]
- N-[(1S)-1-carboxy-3-methylbutyl]-3-(3,5-dichlorophenyl)-L-histidine (i.e. C16, a ACE2 specific inhibitor); Cricetulus griseus [Iwata 2009]
- naringin (inhibition of the ACE2 enzyme); Homo sapiens [Ahmad 2021]
- neoandrographolide (inhibitor of SARS-CoV-2-(receptor binding domain):ACE2 complex); Homo sapiens [Ahmad 2021]
- Nitrofurantoin (potential inhibitor of the SARS-CoV-2-S protein:ACE2 complex); Homo sapiens [Ahmad 2021]
- orientin (inhibition of the ACE2 enzyme); Homo sapiens [Ahmad 2021]
- paritaprevir (inhibition of the ACE2 enzyme); Homo sapiens [Ahmad 2021]
- phenylbenzylsuccinic acid; Homo sapiens [Dales 2002]
- PHVF (angiotensin II analog, shows almost saturating levels of inhibition at the screening concentration of 100 microm); Homo sapiens [Clayton 2015]
- piceatannol (inhibitor of SARS-CoV-2-(receptor binding domain):ACE2 complex); Homo sapiens [Ahmad 2021]
- pimozide (effectively binds to the ACE2 binding site for SARS-CoV-2 spike protein, does not show stability during molecular dynamics simulation); Homo sapiens [Shahbazi 2022]
- Pro-Phe; Homo sapiens [Lambert 2008a]
- Pro-Phe (IC50: 0.15 mM); Homo sapiens [Warner 2004]
- pseudojervine (inhibitor of SARS-CoV-2-(receptor binding domain):ACE2 complex); Homo sapiens [Ahmad 2021]
- PYPF (angiotensin II analog, shows almost saturating levels of inhibition at the screening concentration of 100 microm); Homo sapiens [Clayton 2015]
- PYVF (angiotensin II analog, shows almost saturating levels of inhibition at the screening concentration of 100 microm); Homo sapiens [Clayton 2015]
- quercetin (KD value 0.130 mM); Homo sapiens [Pei 2022]
- quercetin (inhibition of the ACE2 enzyme); Homo sapiens [Ahmad 2021]
- quercetin-3-O-galatosyl-rhamnosyl-glucoside (inhibitor of SARS-CoV-2-(receptor binding domain):ACE2 complex); Homo sapiens [Ahmad 2021]
- Quinacrine (KD value 0.102 mM); Homo sapiens [Pei 2022]
- raspberry ketone (potential inhibitor of the SARS-CoV-2-S protein:ACE2 complex); Homo sapiens [Ahmad 2021]
- rutin (inhibition of the ACE2 enzyme); Homo sapiens [Ahmad 2021]
- rutin DAB10 (inhibitor of SARS-CoV-2-(receptor binding domain):ACE2 complex); Homo sapiens [Ahmad 2021]
- saikosaponin A (inhibition of the ACE2 enzyme); Homo sapiens [Ahmad 2021]
- sennoside A (binding energy -4.51 kcal/mol, KD value 0.041 mM); Homo sapiens [Pei 2022]
- spinochrome A (inhibitor of SARS-CoV-2-(receptor binding domain):ACE2 complex); Homo sapiens [Ahmad 2021]
- sunitinib (KD value 0.781 mM); Homo sapiens [Pei 2022]
- T0507-4963 (41% inhibition at 0.2 mM); Homo sapiens [Rella 2006]
- T0513-5544 (4% inhibition at 0.2 mM); Homo sapiens [Rella 2006]
- T0515-3007 (13% inhibition at 0.2 mM); Homo sapiens [Rella 2006]
- telmisartan (specific angiotensin II type 1 receptor blocker); Mus musculus [Ye 2006]
- thymoquinone (potential inhibitor of the SARS-CoV-2-S protein:ACE2 complex); Homo sapiens [Ahmad 2021]
- Ursodeoxycholic acid (effectively binds to the ACE2 binding site for SARS-CoV-2 spike protein, does not show stability during molecular dynamics simulation); Homo sapiens [Shahbazi 2022]
- Val-Pro-Pro (inhibits EC 3.4.15.1 at one-thousandth of the concentration needed to inhibit ACE2); Sus scrofa [Luhtala 2009]
- varenicline (binding energy -4.42 kcal/mol, KD value 0.017 mM); Homo sapiens [Pei 2022]
- vitexin (inhibition of the ACE2 enzyme); Homo sapiens [Ahmad 2021]
- Z-prolyl-prolinal; Mus musculus [Grobe 2013]

Ki:
- Ki values of peptides from constrained peptide libraries; Homo sapiens [Huang 2003]
- 0.00000035 mM for 3-[[1-(2-acetylamino-3-methyl-butyryl)-pyrrolidin-2-yl]-hydroxy-phosphinoyl]-2-benzyl-propionic acid; Homo sapiens [Mores 2008]
- 0.0000004 mM for 3-([1-[2-acetylamino-3-(1H-imidazol-4-yl)-propionyl]-pyrrolidin-2-yl]-hydroxy-phosphinoyl)-2-(3-phenyl-isoxazol-5-ylmethyl)-propionic acid; Homo sapiens [Mores 2008]
- 0.00000125 mM for 3-[[1-(2-acetylamino-4-methyl-pentanoyl)-pyrrolidin-2-yl]-hydroxy-phosphinoyl]-2-(3-phenyl-isoxazol-5-ylmethyl)-propionic acid; Homo sapiens [Mores 2008]
- 0.0000014 mM for (2S)-3-biphenyl-4-yl-2-[[(2R)-2-sulfanylbutanoyl]amino]propanoic acid (apparent value, in (7-methoxycoumarin-4-yl)-acetyl-Tyr-Val-Ala-Asp-Ala-Pro-Lys(2,4-dinitrophenyl)-OH as substrate in 0.001 mM Zn(OAc)2, 0.1 mM TCEP, 50 mM HEPES, 0.3 mM CHAPS, and 300 mM NaCl, at pH 7.5); Homo sapiens [Deaton 2008]
- 0.0000014 mM for (S)-3-(biphenyl-4-yl)-2-((R)-2-mercapto-4-methylpentanamido)propanoic acid (apparent value, in (7-methoxycoumarin-4-yl)-acetyl-Tyr-Val-Ala-Asp-Ala-Pro-Lys(2,4-dinitrophenyl)-OH as substrate in 0.001 mM Zn(OAc)2, 0.1 mM TCEP, 50 mM HEPES, 0.3 mM CHAPS, and 300 mM NaCl, at pH 7.5); Homo sapiens [Deaton 2008]
- 0.0000015 mM for (2S)-3-(biphenyl-4-yl)-2-((3S)-2-mercapto-3-methylpentanamido)propanoic acid (apparent value, in (7-methoxycoumarin-4-yl)-acetyl-Tyr-Val-Ala-Asp-Ala-Pro-Lys(2,4-dinitrophenyl)-OH as substrate in 0.001 mM Zn(OAc)2, 0.1 mM TCEP, 50 mM HEPES, 0.3 mM CHAPS, and 300 mM NaCl, at pH 7.5); Homo sapiens [Deaton 2008]
- 0.0000015 mM for (2S)-3-biphenyl-4-yl-2-[[(2R)-3-methyl-2-sulfanylbutanoyl]amino]propanoic acid (apparent value, in (7-methoxycoumarin-4-yl)-acetyl-Tyr-Val-Ala-Asp-Ala-Pro-Lys(2,4-dinitrophenyl)-OH as substrate in 0.001 mM Zn(OAc)2, 0.1 mM TCEP, 50 mM HEPES, 0.3 mM CHAPS, and 300 mM NaCl, at pH 7.5); Homo sapiens [Deaton 2008]
- 0.0000016 mM for (S)-3-(biphenyl-4-yl)-2-((2R,3R)-2-mercapto-3-methylpentanamido)propanoic acid (apparent value, in (7-methoxycoumarin-4-yl)-acetyl-Tyr-Val-Ala-Asp-Ala-Pro-Lys(2,4-dinitrophenyl)-OH as substrate in 0.001 mM Zn(OAc)2, 0.1 mM TCEP, 50 mM HEPES, 0.3 mM CHAPS, and 300 mM NaCl, at pH 7.5); Homo sapiens [Deaton 2008]
- 0.0000018 mM for (2S)-3-biphenyl-4-yl-2-[[(2S)-2-sulfanylhexanoyl]amino]propanoic acid (apparent value, in (7-methoxycoumarin-4-yl)-acetyl-Tyr-Val-Ala-Asp-Ala-Pro-Lys(2,4-dinitrophenyl)-OH as substrate in 0.001 mM Zn(OAc)2, 0.1 mM TCEP, 50 mM HEPES, 0.3 mM CHAPS, and 300 mM NaCl, at pH 7.5); Homo sapiens [Deaton 2008]
- 0.0000018 mM for (S)-3-(biphenyl-4-yl)-2-((R)-2-cyclopentyl-2-mercaptoacetamido)propanoic acid (apparent value, in (7-methoxycoumarin-4-yl)-acetyl-Tyr-Val-Ala-Asp-Ala-Pro-Lys(2,4-dinitrophenyl)-OH as substrate in 0.001 mM Zn(OAc)2, 0.1 mM TCEP, 50 mM HEPES, 0.3 mM CHAPS, and 300 mM NaCl, at pH 7.5); Homo sapiens [Deaton 2008]
- 0.0000021 mM for 3-([1-[2-acetylamino-3-(1H-imidazol-4-yl)-propionyl]-pyrrolidin-2-yl]-hydroxy-phosphinoyl)-2-benzyl-propionic acid; Homo sapiens [Mores 2008]
- 0.0000024 mM for (2S)-3-biphenyl-4-yl-2-[[cyclobutyl(sulfanyl)acetyl]amino]propanoic acid (apparent value, in (7-methoxycoumarin-4-yl)-acetyl-Tyr-Val-Ala-Asp-Ala-Pro-Lys(2,4-dinitrophenyl)-OH as substrate in 0.001 mM Zn(OAc)2, 0.1 mM TCEP, 50 mM HEPES, 0.3 mM CHAPS, and 300 mM NaCl, at pH 7.5); Homo sapiens [Deaton 2008]
- 0.0000028 mM for DX600; Homo sapiens [Warner 2004]
- 0.0000052 mM for 3-([1-[2-acetylamino-3-(4-hydroxy-phenyl)-propionyl]-pyrrolidin-2-yl]-hydroxy-phosphinoyl)-2-benzyl-propionic acid; Homo sapiens [Mores 2008]
- 0.0000052 mM for 3-[[1-(2-acetylamino-3-phenyl-propionyl)-pyrrolidin-2-yl]-hydroxy-phosphinoyl]-2-benzyl-propionic acid; Homo sapiens [Mores 2008]
- 0.0000065 mM for 3-[[1-(2-acetylamino-6-amino-hexanoyl)-pyrrolidin-2-yl]-hydroxy-phosphinoyl]-2-benzyl-propionic acid; Homo sapiens [Mores 2008]
- 0.0000066 mM for 3-[[1-(2-acetylamino-4-methyl-pentanoyl)-pyrrolidin-2-yl]-hydroxy-phosphinoyl]-2-benzyl-propionic acid; Homo sapiens [Mores 2008]
- 0.0000069 mM for (2S)-3-biphenyl-4-yl-2-[(2-sulfanylpropanoyl)amino]propanoic acid (apparent value, in (7-methoxycoumarin-4-yl)-acetyl-Tyr-Val-Ala-Asp-Ala-Pro-Lys(2,4-dinitrophenyl)-OH as substrate in 0.001 mM Zn(OAc)2, 0.1 mM TCEP, 50 mM HEPES, 0.3 mM CHAPS, and 300 mM NaCl, at pH 7.5); Homo sapiens [Deaton 2008]
- 0.000007 mM for 4-acetylamino-5-[2-[(2-carboxy-3-phenyl-propyl)-hydroxyphosphinoyl]-pyrrolidin-1-yl]-5-oxo-pentanoic acid; Homo sapiens [Mores 2008]
- 0.0000071 mM for (S)-3-(biphenyl-4-yl)-2-((R)-2-mercapto-4,4-dimethylpentanamido)propanoic acid (apparent value, in (7-methoxycoumarin-4-yl)-acetyl-Tyr-Val-Ala-Asp-Ala-Pro-Lys(2,4-dinitrophenyl)-OH as substrate in 0.001 mM Zn(OAc)2, 0.1 mM TCEP, 50 mM HEPES, 0.3 mM CHAPS, and 300 mM NaCl, at pH 7.5); Homo sapiens [Deaton 2008]
- 0.0000075 mM for 3-[[1-(2-acetylamino-propionyl)-pyrrolidin-2-yl]-hydroxyphosphinoyl]-2-benzyl-propionic acid; Homo sapiens [Mores 2008]
- 0.000044 mM for (S,S)-2-[1-carboxy-2-[3-(3,5-dichlorobenzyl)-3H-inidazol-4-yl]-ethylamino]-4-methylpentanoic acid; Homo sapiens [Lambert 2008a]
- 0.000065 mM for (S)-3-(biphenyl-4-yl)-2-((R)-2-cyclohexyl-2-mercaptoacetamido)propanoic acid (apparent value, in (7-methoxycoumarin-4-yl)-acetyl-Tyr-Val-Ala-Asp-Ala-Pro-Lys(2,4-dinitrophenyl)-OH as substrate in 0.001 mM Zn(OAc)2, 0.1 mM TCEP, 50 mM HEPES, 0.3 mM CHAPS, and 300 mM NaCl, at pH 7.5); Homo sapiens [Deaton 2008]
- 0.000084 mM for (2S)-3-biphenyl-4-yl-2-[[(2S)-2-phenyl-2-sulfanylacetyl]amino]propanoic acid (apparent value, in (7-methoxycoumarin-4-yl)-acetyl-Tyr-Val-Ala-Asp-Ala-Pro-Lys(2,4-dinitrophenyl)-OH as substrate in 0.001 mM Zn(OAc)2, 0.1 mM TCEP, 50 mM HEPES, 0.3 mM CHAPS, and 300 mM NaCl, at pH 7.5); Homo sapiens [Deaton 2008]
- 0.000086 mM for (2S)-3-biphenyl-4-yl-2-[[(2R)-3-phenyl-2-sulfanylpropanoyl]amino]propanoic acid (apparent value, in (7-methoxycoumarin-4-yl)-acetyl-Tyr-Val-Ala-Asp-Ala-Pro-Lys(2,4-dinitrophenyl)-OH as substrate in 0.001 mM Zn(OAc)2, 0.1 mM TCEP, 50 mM HEPES, 0.3 mM CHAPS, and 300 mM NaCl, at pH 7.5); Homo sapiens [Deaton 2008]
- 0.00022 mM for 3-([1-[2-acetylamino-3-(1H-imidazol-4-yl)-propionylamino]-3-methyl-butyl]-hydroxy-phosphinoyl)-2-(3-phenyl-isoxazol-5-ylmethyl)-propionic acid; Homo sapiens [Mores 2008]
- 0.0003 mM for 2-[(2-carboxy-3-phenyl-propyl)-hydroxy-phosphinoyl]-pyrrolidine-1-carboxylic acid benzyl ester; Homo sapiens [Mores 2008]
- 0.00032 mM for (2S)-3-biphenyl-4-yl-2-[(sulfanylacetyl)amino]propanoic acid (apparent value, in (7-methoxycoumarin-4-yl)-acetyl-Tyr-Val-Ala-Asp-Ala-Pro-Lys(2,4-dinitrophenyl)-OH as substrate in 0.001 mM Zn(OAc)2, 0.1 mM TCEP, 50 mM HEPES, 0.3 mM CHAPS, and 300 mM NaCl, at pH 7.5); Homo sapiens [Deaton 2008]
- 0.00042 mM for (S)-3-(biphenyl-4-yl)-2-((R)-3-cyclohexyl-2-mercaptopropanamido)propanoic acid (apparent value, in (7-methoxycoumarin-4-yl)-acetyl-Tyr-Val-Ala-Asp-Ala-Pro-Lys(2,4-dinitrophenyl)-OH as substrate in 0.001 mM Zn(OAc)2, 0.1 mM TCEP, 50 mM HEPES, 0.3 mM CHAPS, and 300 mM NaCl, at pH 7.5); Homo sapiens [Deaton 2008]
- 0.00055 mM for (S)-3-(biphenyl-4-yl)-2-((R)-2-mercapto-3-(naphthalen-2-yl)propanamido)propanoic acid (apparent value, in (7-methoxycoumarin-4-yl)-acetyl-Tyr-Val-Ala-Asp-Ala-Pro-Lys(2,4-dinitrophenyl)-OH as substrate in 0.001 mM Zn(OAc)2, 0.1 mM TCEP, 50 mM HEPES, 0.3 mM CHAPS, and 300 mM NaCl, at pH 7.5); Homo sapiens [Deaton 2008]
- 0.0008 mM for 3-([1-[2-acetylamino-3-(1H-imidazol-4-yl)-propionylamino]-3-methyl-butyl]-hydroxy-phosphinoyl)-2-benzyl-propionic acid; Homo sapiens [Mores 2008]
- 0.00086 mM for (S)-3-(biphenyl-4-yl)-2-((R)-2-mercapto-4-phenylbutanamido)propanoic acid (apparent value, in (7-methoxycoumarin-4-yl)-acetyl-Tyr-Val-Ala-Asp-Ala-Pro-Lys(2,4-dinitrophenyl)-OH as substrate in 0.001 mM Zn(OAc)2, 0.1 mM TCEP, 50 mM HEPES, 0.3 mM CHAPS, and 300 mM NaCl, at pH 7.5); Homo sapiens [Deaton 2008]
- 0.00092 mM for 3-[[1-(2-acetylamino-4-methyl-pentanoylamino)-2-phenylethyl]-hydroxy-phosphinoyl]-2-benzyl-propionic acid; Homo sapiens [Mores 2008]
- 0.0014 mM for (2S)-3-biphenyl-4-yl-2-[[(2S)-3-phenyl-2-sulfanylpropanoyl]amino]propanoic acid (apparent value, in (7-methoxycoumarin-4-yl)-acetyl-Tyr-Val-Ala-Asp-Ala-Pro-Lys(2,4-dinitrophenyl)-OH as substrate in 0.001 mM Zn(OAc)2, 0.1 mM TCEP, 50 mM HEPES, 0.3 mM CHAPS, and 300 mM NaCl, at pH 7.5); Homo sapiens [Deaton 2008]
- 0.0022 mM for angiotensin I; Homo sapiens [Dales 2002, Warner 2004]
- 0.0023 mM for (2S)-3-biphenyl-4-yl-2-[(2-methyl-2-sulfanylpropanoyl)amino]propanoic acid (apparent value, in (7-methoxycoumarin-4-yl)-acetyl-Tyr-Val-Ala-Asp-Ala-Pro-Lys(2,4-dinitrophenyl)-OH as substrate in 0.001 mM Zn(OAc)2, 0.1 mM TCEP, 50 mM HEPES, 0.3 mM CHAPS, and 300 mM NaCl, at pH 7.5); Homo sapiens [Deaton 2008]
- 0.0028 mM for Ac-GDYSHCSPLRYYPWWKCTYPDPEGGG-NH2 (pH 8.0, room temperature with substrate angiotensin I, pH 7.4, room temperature with substrate (7-methoxycoumarin-4-yl)acetyl-YVADAPK(2,4-dinitrophenyl)-OH); Homo sapiens [Huang 2003]
- 0.003 mM for 2-[(2-carboxy-4-methyl-pentyl)-hydroxy-phosphinoyl]-pyrrolidine-1-carboxylic acid benzyl ester; Homo sapiens [Mores 2008]
- 0.003 mM for 2-[(2-carboxy-propyl)-hydroxy-phosphinoyl]-pyrrolidine-1-carboxylic acid benzyl ester; Homo sapiens [Mores 2008]
- 0.008 mM for 2-benzyl-3-[(1-benzyloxycarbonylamino-3-methyl-butyl)-hydroxy-phosphinoyl]-propionic acid; Homo sapiens [Mores 2008]
- 0.01 mM for 2-benzyl-3-(hydroxy-pyrrolidin-2-yl-phosphinoyl)-propionic acid (Ki above 0.01 mM); Homo sapiens [Mores 2008]
- 0.01 mM for 2-benzyl-3-[(1-benzyloxycarbonylamino-2-phenyl-ethyl)-hydroxy-phosphinoyl]-propionic acid (Ki above 0.01 mM); Homo sapiens [Mores 2008]
- 0.01 mM for 2-benzyl-3-[(1-benzyloxycarbonylamino-ethyl)-hydroxy-phosphinoyl]-propionic acid (Ki above 0.01 mM); Homo sapiens [Mores 2008]
- 0.01 mM for 3-[(1-amino-2-phenyl-ethyl)-hydroxy-phosphinoyl]-2-benzylpropionic acid (Ki above 0.01 mM); Homo sapiens [Mores 2008]
- 0.01 mM for 3-[(1-amino-3-methyl-butyl)-hydroxy-phosphinoyl]-2-benzylpropionic acid (Ki above 0.01 mM); Homo sapiens [Mores 2008]
- 0.01 mM for 3-[(1-amino-ethyl)-hydroxy-phosphinoyl]-2-benzyl-propionic acid (Ki above 0.01 mM); Homo sapiens [Mores 2008]

IC50:
- 0.00000044 mM for MLN-4760 (i.e. (SS) 2-[(1)-carboxy-2-[3-(3,5-dichlorobenzyl)-3H-imidazol-4-yl]ethylamino]-4-methyl-pentanoic acid, IC50: 0.44 nM); Homo sapiens [Warner 2004]
- 0.000003 mM for MLN 4760 (IC50: 3 nM); Mus musculus, Homo sapiens [Elased 2006]
- 0.00001 mM for DX600 (IC50: 10 nM); Homo sapiens [Warner 2004]
- 0.005 mM for Cu2+; Homo sapiens [Lew 2008]
- 0.062 mM for 4S-16659; Homo sapiens [Rella 2006]
- 0.08-4 mM for 1S-91206; Homo sapiens [Rella 2006]
- 0.096 mM for 1N-08795; Homo sapiens [Rella 2006]
- 0.116 mM for 1N-28616; Homo sapiens [Rella 2006]
- 0.134 mM for 1N-26923; Homo sapiens [Rella 2006]
- 0.15 mM for Pro-Phe (IC50: 0.15 mM); Homo sapiens [Warner 2004]
- 0.179 mM for 4S-14713; Homo sapiens [Rella 2006]
- 0.2 mM for 1,3,8-trihydroxy-6-methylanthraquinone; Homo sapiens [Ho 2007]
- 0.27 mM for varenicline (predicted value, pH not specified in the publication, temperature not specified in the publication); Homo sapiens [Pei 2022]
- 0.494 mM for sennoside A (predicted value, pH not specified in the publication, temperature not specified in the publication); Homo sapiens [Pei 2022]
- 0.577 mM for methylene blue (predicted value, pH not specified in the publication, temperature not specified in the publication); Homo sapiens [Pei 2022]

KM:
- 0.005 mM for angiotensin II (pH 7.4, 37°C); Homo sapiens [Guy 2003]
- 0.0057 mM for angiotensin II (37°C, pH 7.4); Homo sapiens [Rice 2004]
- 0.0069 mM for angiotensin I; Homo sapiens [Dales 2002]
- 0.0091 mM for angiotensin 3-8 (pH 7.4, 37°C); Homo sapiens [Guy 2003]
- 0.0126 mM for angiotensin 4-8 (pH 7.4, 37°C); Homo sapiens [Guy 2003]
- 0.0245 mM for angiotensin 5-8 (pH 7.4, 37°C); Homo sapiens [Guy 2003]
- 0.053 mM for angiotensin II (pH 7.4, 37°C, mutant enzyme R514Q); Homo sapiens [Rushworth 2008]
- 0.0586 mM for angiotensin II (pH 7.4, 37°C, wild-type enzyme); Homo sapiens [Rushworth 2008]
- 0.0868 mM for angiotensin I (37°C, pH 7.4); Homo sapiens [Rice 2004]
- 0.147 mM for (7-methoxycoumarin-4-yl)acetyl-APK(2,4-dinitrophenyl)-OH (pH 6.5, room temperature); Homo sapiens [Vickers 2002]

kcat:
- 1110 s-1 for angiotensin II (pH 7.4, 37°C); Homo sapiens [Guy 2003]
- 12.8 s-1 for angiotensin II (37°C, pH 7.4); Homo sapiens [Rice 2004]
- 1518 s-1 for angiotensin 5-8 (pH 7.4, 37°C); Homo sapiens [Guy 2003]
- 162 s-1 for angiotensin 3-8 (pH 7.4, 37°C); Homo sapiens [Guy 2003]
- 2 s-1 for angiotensin I (pH 6.5, room temperature); Homo sapiens [Dales 2002, Vickers 2002]
- 2.9 s-1 for angiotensin I (37°C, pH 7.4); Homo sapiens [Rice 2004]
- 6840 s-1 for (7-methoxycoumarin-4-yl)acetyl-APK(2,4-dinitrophenyl)-OH (pH 6.5, room temperature); Homo sapiens [Vickers 2002]
- 84 s-1 for angiotensin 4-8 (pH 7.4, 37°C); Homo sapiens [Guy 2003]

References:
[Guy 2003] Guy, J.L.; Jackson, R.M.; Acharya, K.R.; Sturrock, E.D.; Hooper, N.M.; Turner, A.J. Angiotensin-converting enzyme-2 (ACE2): comparative modeling of the active site, specificity requirements, and chloride dependence (2003), Biochemistry, 42, 13185-13192.
[Zisman 2003] Zisman, L.S.; Keller, R.S.; Weaver, B.; Lin, Q.; Speth, R.; Bristow, M.R.; Canver, C.C. Increased angiotensin-(1-7)-forming activity in failing human heart ventricles: evidence for upregulation of the angiotensin-converting enzyme homologue ACE2 (2003), Circulation, 108, 1707-1712.
[Dales 2002] Dales, N.A.; Gould, A.E.; Brown, J.A.; Calderwood, E.F.; Guan, B.; Minor, C.A.; Gavin, J.M.; Hales, P.; Kaushik, V.K.; Stewart, M.; Tummino, P.J.; Vickers, C.S.; Ocain, T.D.; Patane, M.A. Substrate-based design of the first class of angiotensin-converting enzyme-related carboxypeptidase (ACE2) inhibitors (2002), J. Am. Chem. Soc., 124, 11852-11853.
[Tipnis 2000] Tipnis, S.R.; Hooper, N.M.; Hyde, R.J.; Christie, G.; Karran, E.; Turner, A.J. A humen homolog of angiotensin converting enzyme - cloning and functional expression as a captopril-insensitive carboxypeptidase (2000), J. Biol. Chem., 275, 33238-33243.
[Vickers 2002] Vickers, C.; Hales, P.; Kaushik, V.; Dick, L.; Gavin, J.; Tang, J.; Godbout, K.; Parsons, T.; Baronas, E.; Hsieh, F.; Acton, S.; Patane, M.; Nichols, A.; Tummino, P. Hydrolysis of biological peptides by human angiotensin-converting enzyme-related carboxypeptidase (2002), J. Biol. Chem., 277, 14838-14843.
[Huang 2003] Huang, L.; Sexton, D.J.; Skogerson, K.; Devlin, M.; Smith, R.; Sanyal, I.; Parry, T.; Kent, R.; Enright, J.; Wu, Q.L.; Conley, G.; DeOliveira, D.; Morganelli, L.; Ducar, M.; Wescott, C.R.; Ladner, R.C. Novel peptide inhibitors of angiotensin-converting enzyme 2 (2003), J. Biol. Chem., 278, 15532-15540.
[Rice 2004] Rice, G.I.; Thomas, D.A.; Grant, P.J.; Turner, A.J.; Hooper, N.M. Evaluation of angiotensin-converting enzyme (ACE), its homologue ACE2 and neprilysin in angiotensin peptide metabolism (2004), Biochem. J., 383, 45-51.
[Warner 2004] Warner, F.J.; Smith, A.I.; Hooper, N.M.; Turner, A.J. Angiotensin-converting enzyme-2: a molecular and cellular perspective (2004), Cell. Mol. Life Sci., 61, 2704-2713.
[Elased 2006] Elased, K.M.; Cunha, T.S.; Gurley, S.B.; Coffman, T.M.; Morris, M. New mass spectrometric assay for angiotensin-converting enzyme 2 activity (2006), Hypertension, 47, 1010-1017.
[Warner 2005] Warner, F.J.; Lew, R.A.; Smith, A.I.; Lambert, D.W.; Hooper, N.M.; Turner, A.J. Angiotensin-converting enzyme 2 (ACE2), but not ACE, is preferentially localized to the apical surface of polarized kidney cells (2005), J. Biol. Chem., 280, 39353-39362.
[Trask 2007] Trask, A.J.; Averill, D.B.; Ganten, D.; Chappell, M.C.; Ferrario, C.M. Primary role of angiotensin-converting enzyme-2 in cardiac production of angiotensin-(1-7) in transgenic Ren-2 hypertensive rats (2007), Am. J. Physiol. Heart Circ. Physiol., 292, H3019-H3024.
[Li 2008] Li, X.; Molina-Molina, M.; Abdul-Hafez, A.; Uhal, V.; Xaubet, A.; Uhal, B.D. Angiotensin converting enzyme-2 is protective but downregulated in human and experimental lung fibrosis (2008), Am. J. Physiol. Lung Cell Mol. Physiol., 295, L178-185.
[Joyner 2007] Joyner, J.; Neves, L.A.; Granger, J.P.; Alexander, B.T.; Merrill, D.C.; Chappell, M.C.; Ferrario, C.M.; Davis, W.P.; Brosnihan, K.B. Temporal-spatial expression of ANG-(1-7) and angiotensin-converting enzyme 2 in the kidney of normal and hypertensive pregnant rats (2007), Am. J. Physiol. Regul. Integr. Comp. Physiol., 293, R169-R177.
[Ho 2007] Ho, T.Y.; Wu, S.L.; Chen, J.C.; Li, C.C.; Hsiang, C.Y. Emodin blocks the SARS coronavirus spike protein and angiotensin-converting enzyme 2 interaction (2007), Antiviral Res., 74, 92-101.
[Lambert 2008a] Lambert, D.W.; Hooper, N.M.; Turner, A.J. Angiotensin-converting enzyme 2 and new insights into the renin-angiotensin system (2008), Biochem. Pharmacol., 75, 781-786.
[Deaton 2008] Deaton, D.N.; Gao, E.N.; Graham, K.P.; Gross, J.W.; Miller, A.B.; Strelow, J.M. Thiol-based angiotensin-converting enzyme 2 inhibitors: P1 modifications for the exploration of the S1 subsite (2008), Bioorg. Med. Chem. Lett., 18, 732-737.
[Keidar 2007] Keidar, S.; Kaplan, M.; Gamliel-Lazarovich, A. ACE2 of the heart: From angiotensin I to angiotensin (1-7) (2007), Cardiovasc. Res., 73, 463-469.
[Guy 2008] Guy, J.L.; Lambert, D.W.; Turner, A.J.; Porter, K.E. Functional angiotensin-converting enzyme 2 is expressed in human cardiac myofibroblasts (2008), Exp. Physiol., 93, 579-588.
[Garabelli 2008] Garabelli, P.J.; Modrall, J.G.; Penninger, J.M.; Ferrario, C.M.; Chappell, M.C. Distinct roles for angiotensin-converting enzyme 2 and carboxypeptidase A in the processing of angiotensins within the murine heart (2008), Exp. Physiol., 93, 613-621.
[Elased 2008] Elased, K.M.; Cunha, T.S.; Marcondes, F.K.; Morris, M. Brain angiotensin-converting enzymes: role of angiotensin-converting enzyme 2 in processing angiotensin II in mice (2008), Exp. Physiol., 93, 665-675.
[Lew 2008] Lew, R.A.; Warner, F.J.; Hanchapola, I.; Yarski, M.A.; Manohar, J.; Burrell, L.M.; Smith, A.I. Angiotensin-converting enzyme 2 catalytic activity in human plasma is masked by an endogenous inhibitor (2008), Exp. Physiol., 93, 685-693.
[Ye 2006] Ye, M.; Wysocki, J.; William, J.; Soler, M.J.; Cokic, I.; Batlle, D. Glomerular localization and expression of angiotensin-converting enzyme 2 and angiotensin-converting enzyme: implications for albuminuria in diabetes (2006), J. Am. Soc. Nephrol., 17, 3067-3075.
[Rella 2006] Rella, M.; Rushworth, C.A.; Guy, J.L.; Turner, A.J.; Langer, T.; Jackson, R.M. Structure-based pharmacophore design and virtual screening for novel angiotensin converting enzyme 2 inhibitors (2006), J. Chem. Inf. Model., 46, 708-716.
[Herath 2007] Herath, C.B.; Warner, F.J.; Lubel, J.S.; Dean, R.G.; Jia, Z.; Lew, R.A.; Smith, A.I.; Burrell, L.M.; Angus, P.W. Upregulation of hepatic angiotensin-converting enzyme 2 (ACE2) and angiotensin-(1-7) levels in experimental biliary fibrosis (2007), J. Hepatol., 47, 387-395.
[Mores 2008] Mores, A.; Matziari, M.; Beau, F.; Cuniasse, P.; Yiotakis, A.; Dive, V. Development of potent and selective phosphinic peptide inhibitors of angiotensin-converting enzyme 2 (2008), J. Med. Chem., 51, 2216-2226.
[Rushworth 2008] Rushworth, C.A.; Guy, J.L.; Turner, A.J. Residues affecting the chloride regulation and substrate selectivity of the angiotensin-converting enzymes (ACE and ACE2) identified by site-directed mutagenesis (2008), FEBS J., 275, 6033-6042.
[Towler 2004] Towler, P.; Staker, B.; Prasad, S.G.; Menon, S.; Tang, J.; Parsons,T.; Ryan, D.; Fisher, M.; Williams, D.; Dales, N.A.; Patane, M.A.; Pantoliano, M.W. ACE2 X-ray structures reveal a large hinge-bending motion important for inhibitor binding and catalysis (2004), J. Biol. Chem., 279, 17996-18007.
[Luhtala 2009] Luhtala, S.; Vaajanen, A.; Oksala, O.; Valjakka, J.; Vapaatalo, H. Activities of angiotensin-converting enzymes ACE1 and ACE2 and inhibition by bioactive peptides in porcine ocular tissues (2009), J. Ocul. Pharmacol. Ther., 25, 23-28.
[Trask 2010] Trask, A.J.; Groban, L.; Westwood, B.M.; Varagic, J.; Ganten, D.; Gallagher, P.E.; Chappell, M.C.; Ferrario, C.M. Inhibition of angiotensin-converting enzyme 2 exacerbates cardiac hypertrophy and fibrosis in Ren-2 hypertensive rats (2010), Am. J. Hypertens., 23, 687-693.
[Iwata 2009] Iwata, M.; Silva Enciso, J.E.; Greenberg, B.H. Selective and specific regulation of ectodomain shedding of angiotensin-converting enzyme 2 by tumor necrosis factor alpha-converting enzyme (2009), Am. J. Physiol. Cell Physiol., 297, C1318-C1329.
[Fraga-Silva 2010] Fraga-Silva, R.A.; Sorg, B.S.; Wankhede, M.; Dedeugd, C.; Jun, J.Y.; Baker, M.B.; Li, Y.; Castellano, R.K.; Katovich, M.J.; Raizada, M.K.; Ferreira, A.J. ACE2 activation promotes antithrombotic activity (2010), Mol. Med., 16, 210-215.
[Han 2010] Han, S.X.; He, G.M.; Wang, T.; Chen, L.; Ning, Y.Y.; Luo, F.; An, J.; Yang, T.; Dong, J.J.; Liao, Z.L.; Xu, D.; Wen, F.Q. Losartan attenuates chronic cigarette smoke exposure-induced pulmonary arterial hypertension in rats: possible involvement of angiotensin-converting enzyme-2 (2010), Toxicol. Appl. Pharmacol., 245, 100-107.
[Liu 2014] Liu, S.; Liu, J.; Miura, Y.; Tanabe, C.; Maeda, T.; Terayama, Y.; Turner, A.J.; Zou, K.; Komano, H. Conversion of Abeta43 to Abeta40 by the successive action of angiotensin-converting enzyme 2 and angiotensin-converting enzyme (2014), J. Neurosci. Res., 92, 1178-1186.
[Grobe 2013] Grobe, N.; Weir, N.M.; Leiva, O.; Ong, F.S.; Bernstein, K.E.; Schmaier, A.H.; Morris, M.; Elased, K.M. Identification of prolyl carboxypeptidase as an alternative enzyme for processing of renal angiotensin II using mass spectrometry (2013), Am. J. Physiol. Cell Physiol., 304, C945-C953 .
[Clayton 2015] Clayton, D.; Hanchapola, I.; Thomas, W.; Widdop, R.; Smith, A.; Perlmutter, P.; Aguilar, M. Structural determinants for binding to angiotensin converting enzyme 2 (ACE2) and angiotensin receptors 1 and 2 (2015), Front. Pharmacol., 6, 005 .
[Sriramula 2017] Sriramula, S.; Pedersen, K.B.; Xia, H.; Lazartigues, E. Determining the enzymatic activity of angiotensin-converting enzyme 2 (ACE2) in brain tissue and cerebrospinal fluid using a quenched fluorescent substrate (2017), Methods Mol. Biol., 1527, 117-126 .
[Ahmad 2021] Ahmad, I.; Pawara, R.; Surana, S.; Patel, H. The Repurposed ACE2 Inhibitors SARS-CoV-2 entry blockers of covid-19 (2021), Top. Curr. Chem., 379, 40 .
[Pei 2022] Pei, G.; Xu, W.; Lan, J.; Wang, X.; Li, P. CEBIT screening for inhibitors of the interaction between SARS-CoV-2 spike and ACE2 (2022), Fundam. Res., 2, 562-569 .
[Shahbazi 2022] Shahbazi, B.; Mafakher, L.; Teimoori-Toolabi, L. Different compounds against Angiotensin-Converting Enzyme 2 (ACE2) receptor potentially containing the infectivity of SARS-CoV-2 an in silico study (2022), J. Mol. Model., 28, 82 .